Curated chemical-gene interactions, Comparative Toxicogenomics Database
Organism: Homo sapiens

The compound metabolite results in decreased activity of protein:
- TERT (PMID 27146145)

Compound: 2',3'-dideoxyguanosine 5'-triphosphate (MeSH C031709)
